Ortholog: WD repeat-containing protein 6
KEGG ortholog K24737
Symbol: WDR6

Functional classification:
* KEGG Orthology (KO) > Brite Hierarchies > Protein families: signaling and cellular processes > Domain-containing proteins not elsewhere classified
* Domain-containing proteins not elsewhere classified > Other domain-containing proteins > WD40 repeat (WDR) domain-containing proteins

Genes in model organisms:
* Homo sapiens (human): WDR6
* Mus musculus (house mouse): Wdr6
* Drosophila melanogaster (fruit fly): CG33172
* Saccharomyces cerevisiae (budding yeast): RTT10
* Arabidopsis thaliana (thale cress): AT4G01860
* Rattus norvegicus (rat): Wdr6
* Danio rerio (zebrafish): wdr6
* Schizosaccharomyces pombe (fission yeast): trm734
* Oryza sativa japonica (Japanese rice): 4331367

Cross-references:
* COG: COG2319

References:
* Li D et al. Molecular cloning, expression analysis, and chromosome mapping of WDR6, a novel human WD-repeat gene. Biochem Biophys Res Commun 274:117-23 (2000) PMID:10903905
